Automatic matches of the figure's words to Homo sapiens gene names (unchecked): IRF9, STAT1, STAT2, ACE2, IRF3, IRF5, TMPRSS2, NOD1, MAVS, TBK1
Automatic matches of the figure's words to Mus musculus gene names (unchecked): Irf9, Stat1, Stat2, Ace2, Irf3, Irf5, Tmprss2, Nod1, Mavs, Tbk1

Caption: Molecular mechanisms of innate immune activation after SARS-CoV-2 infectionSARS-CoV-2 enters host cells via interactions between the surface unit S1 of the S protein and host ACE2 and TMPRSS2, followed by endocytosis and viral genome release into the cytosol. Intermediate double-stranded RNA forms, present during viral replication, are recognised as PAMPs by various cytosolic host PRRs, including MDA5, LGP2, and NOD1. These PRRs signal through MAVS to activate a plethora of downstream components, in turn causing activation of IKKε and TBK1. These kinases phosphorylate IRF3, which dimerises and translocates to the nucleus where it activates various transcription factors (NF-κB, IRF3, IRF5) to induce transcription of genes encoding type I interferons., , The host cell also has type I interferon receptors with extracellular domains that bind type I interferons, leading to a molecular cascade via the JAK–STAT pathway that culminates in the binding of the STAT1–STAT2–IRF9 heterodimer to the ISRE and the stimulation of ISGs, which exert various antiviral effects. SARS-CoV-2 can evade the antiviral effects of type I interferons by various molecular mechanisms. For example, nsp13 blocks phosphorylation of TBK1 and hence activation of IRF3, and various nsps and ORFs prevent phosphorylation of STAT1 and STAT2, in turn preventing the formation of the interferon-stimulated gene factor (ie, the STAT1–STAT2 heterodimer bound to IRF9). ORF6 also binds importin and blocks nuclear translocation of both STAT1 and IRF3, downregulating expression of ISGs and production of interferons. ACE2=angiotensin-converting enzyme 2. IKKε=inhibitor of κ-B kinase ε. IRF=interferon regulatory factor. ISGs=interferon-stimulated genes. ISRE=interferon-stimulated regulatory element. JAK=Janus kinase. LGP2=laboratory of genetics and physiology 2. MAVS=mitochondrial antiviral-signalling protein. MDA5=melanoma differentiation-associated protein 5. NF-κB=nuclear factor kappa-light-chain-enhancer of activated B cells. NOD1=nucleotide-binding oligomerisation domain containing 1. nsp=non-structural protein. ORF=open reading frame. P=phosphorylation. PAMPs=pathogen-associated molecular patterns. PRRs=pattern recognition receptors. S=spike. STAT=signal transducer and activator of transcription. TBK1=TANK-binding kinase 1. TMPRSS2=transmembrane protease serine 2.
Paper: Does infection with or vaccination against SARS-CoV-2 lead to lasting immunity?. Gregory Milne, et al. Lancet Respir Med. 2021 Dec;9(12):1450-1466. PMC8530467, F1
Pathway figure: Does infection with or vaccination against SARS-CoV-2 lead to lasting immunity?
